Rpl26: innate immunity interactions
Curated in InnateDB. Organism: Mus musculus.

- Eed interacts with Rpl26 (physical association). coimmunoprecipitation, stem cell, embryo, PMID 24457600; affinity chromatography technology, PMID 24457600